gallidermin biosynthetic gene cluster from Staphylococcus gallinarum (MIBiG BGC0000514)

Organism: Staphylococcus gallinarum (NCBI taxon 1293)
Biosynthetic class: ribosomal, RiPP (RiPP type Lanthipeptide)
Locus: DQ367437.1
Annotation: completeness unknown, quality questionable.

Compounds
- gallidermin: C98H141N25O23S4, 2163.9515 Da; SMILES CC[C@H](C)[C@@H](C(=O)N[C@@H](C)C(=O)N[C@@H]1CSC[C@@H](NC(=O)[C@@H](NC(=O)[C@@H](NC(=O)[C@@H](NC1=O)CCCCN)CC2=CC=CC=C2)CC(C)C)C(=O)N[C@@H]3[C@@H](SC[C@@H](NC(=O)CNC(=O)[C@@H]4CCCN4C3=O)C(=O)N[C@@H](C)C(=O)N[C@@H](CCCCN)C(=O)N/C(=C/C)/C(=O)NCC(=O)N[C@@H]5CSC[C@@H]6C(=O)N/C=C/SC[C@H](C(=O)N[C@H](C(=O)N6)CC7=CC=C(C=C7)O)NC(=O)[C@@H](NC(=O)[C@@H](NC5=O)CC8=CC=CC=C8)CC(=O)N)C)N; bioactivity: antibacterial; database ids pubchem:73348284

Genes, in cluster order
- gdmG (ABC94897.1; 230 aa, - strand): GdmG
- gdmE (ABC94898.1; 254 aa, - strand): GdmE
- gdmF (ABC94899.1; 184 aa, - strand): GdmF. predicted role: transport
- gdmH (ABC94900.1; 330 aa, + strand): GdmH
- gdmT (ABC94901.1; 424 aa, - strand): GdmT. predicted role: transport
- gdmA (ABC94902.1; 52 aa, + strand): GdmA. predicted role: biosynthetic, additional; domains Gallidermin, mature_ab, mature_b
- gdmB (ABC94903.1; 975 aa, + strand): GdmB. predicted role: biosynthetic; domains Lant_dehydr_N, Lanthipeptide_LanB_RRE, Lant_dehydr_C
- gdmC (ABC94904.1; 418 aa, + strand): GdmC. predicted role: biosynthetic; domains LANC_like
- gdmD (ABC94905.1; 181 aa, + strand): GdmD. predicted role: biosynthetic, additional; domains Flavoprotein
- gdmQ (ABC94906.1; 205 aa, - strand): GdmQ
- gdmP (ABC94907.1; 461 aa, - strand): GdmP. predicted role: biosynthetic, additional; domains Peptidase_S8

References: PMID 17194841